Organism: Homo sapiens

Complexes listed under this subunit:
1. [this subunit] x2 [PDB; PDB:2i5c, PDB:1zm0]

Subunit: PLEK